UMP biosynthesis via de novo pathway in Shewanella pealeana (strain ATCC 700345 / ANG-SQ1)

Class: Pyrimidine metabolism

Sub-pathway: (S)-dihydroorotate from bicarbonate
Step 3 of 3: Dihydroorotase, gene pyrC (Spea_3215), UniProt A8H7J4, EC 3.5.2.3
  (S)-dihydroorotate + H2O = N-carbamoyl-L-aspartate + H(+) [RHEA:24296]
  Cofactors: Zn(2+)
  Evidence for the pathway: by sequence model

Sub-pathway: orotate from (S)-dihydroorotate (quinone route)
Step 1 of 1: Dihydroorotate dehydrogenase (quinone), gene pyrD (Spea_1943), UniProt A8H3X8, EC 1.3.5.2
  (S)-dihydroorotate + a quinone = orotate + a quinol [RHEA:30187]
  Cofactors: FMN
  Location: Cell membrane; Peripheral membrane protein
  Function: Catalyzes the conversion of dihydroorotate to orotate with quinone as electron acceptor.
  Evidence for the pathway: by sequence model
